# Tle5 PldA (tle5, PA3487)

Organism: Pseudomonas aeruginosa PAO1
Location: Periplasmic
General function: cellular lipid metabolic process, metabolic process
Specific function: catalytic activity, phospholipase D activity

## Reactions
PHOSPHATIDYLCHOLINE + Water => L-PHOSPHATIDATE + Choline + Hydrogen ion

## Gene Ontology
Function: catalytic activity; phospholipase D activity
Process: cellular lipid metabolic process; metabolic process